# aryl-acylamidase
EC 3.5.1.13
Class: Hydrolases > Acting on carbon-nitrogen bonds, other than peptide bonds > In linear amides
Systematic name: aryl-acylamide amidohydrolase
Also called: AAA-1; AAA-2; brain acetylcholinesterase (is associated with AAA-2); pseudocholinesterase (associated with arylacylamidase)

## Reaction
* an anilide + H2O = a carboxylate + aniline

## Reactions in KEGG
* Anilide + H2O <=> Carboxylate + Aniline (R01862)

## Substrates
* anilide; H2O

## Products
* carboxylate; aniline

## Comment
* Also acts on 4-substituted anilides.

## History
* EC 3.5.1.13 created 1965

## References
* NIMMO-SMITH RH. Aromatic N-deacylation by chick-kidney mitochondria. Biochem J 75:284-93 (1960) PMID:14427286
